Regulon: FdsR regulon
Organism: Bordetella avium 197N
Source: RegPrecise 3
Regulator type: Transcription factor
Regulation mode: repressor (activator)
Size: 8 genes in 2 operons
Method: comparative genomics reconstruction; positions are relative to the first gene's start codon
Biological process: Formate oxydation
Effector: Formate
Regulator family: ModE
Regulator locus tag: BAV0819
Regulog: FdsR - Alcaligenaceae

Regulated operons:
Operon fdsR-moaA-mobA
  Site: ATATGTTTATTTTTACATAT at -82 (score 5.9)
  fdsR (BAV0819): Formate dehydrogenase transcriptional regulator FdsR, ModE family
  moaA (BAV0820): Molybdenum cofactor biosynthesis protein MoaA
  mobA (BAV0821): Molybdopterin-guanine dinucleotide biosynthesis protein MobA
Operon fdsG-fdsB-fdsA-fdsC-fdsD
  Sites: ATATGTTATTTCTTGCATAT at -145 (score 5.9); ATATGTAAAAATAAACATAT at -65 (score 5.9)
  fdsG (BAV0818): NAD-dependent formate dehydrogenase (EC 1.2.1.2), gamma subunit
  fdsB (BAV0817): NAD-dependent formate dehydrogenase (EC 1.2.1.2), beta subunit
  fdsA (BAV0816): NAD-dependent formate dehydrogenase (EC 1.2.1.2), alpha subunit
  fdsC (BAV0815): NAD-dependent formate dehydrogenase (EC 1.2.1.2), accessory protein
  fdsD (BAV0814): NAD-dependent formate dehydrogenase (EC 1.2.1.2), delta subunit
